ModelSEED biochemistry: EC 6.5.1

23 reactions.

tRNA ligase (rxn22366): ATP + Pre-tRNA-3-prime-half-molecules + Pre-tRNA-5-prime-half-molecules <=> PPi + AMP + 2-phospho-ligated-tRNA. EC 6.5.1.-; MetaCyc RXN-12056; not balanced as written (MI:O:4/P:1|CI:-3)
RXN0-5062.c (rxn26094): 2 Pre-tRNA-3-prime-half-molecules <=> ligated-tRNAs. EC 6.5.1.-; MetaCyc RXN0-5062; not balanced as written (CPDFORMERROR)
unnamed reaction (rxn41314): H2O + 2 ATP + Pre-tRNA-3-prime-half-molecules + Pre-tRNA-5-prime-half-molecules <=> ADP + PPi + AMP + 2 H+ + 2-phospho-ligated-tRNA. EC 6.5.1.M3; MetaCyc RXN-12056
unnamed reaction (rxn42963): ATP + 2 H+ + 3-Prime-Phosphate-Terminated-DNAs <=> PPi + DNA-with-3-prime-pp-5-prime-A-cap. EC 6.5.1.M2; MetaCyc RXN-17938
unnamed reaction (rxn43565): Pre-tRNA-3-prime-half-molecules + Pre-tRNA-5-prime-half-molecules <=> ligated-tRNAs-with-2prime-5prime-linkage. EC 6.5.1.-; MetaCyc RXN0-5062; not balanced as written (CPDFORMERROR)
poly(ribonucleotide):poly(ribonucleotide) ligase (AMP-forming) (rxn05822): ATP => PPi + AMP. EC 6.5.1.1, 6.5.1.3; dG'0 -43.2 +/- 1.5 kcal/mol (dGPredictor); KEGG R07640; also called (Deoxyribonucleotide)n:(Deoxyribonucleotide)m ligase (AMP-forming); not balanced as written (MI:H:1/O:1|CI:-1)
(Deoxyribonucleotide)n:5'-phospho-(deoxyribonucleotide)m ligase (AMP-forming) (rxn15042): ATP + DNA 5'-phosphate <=> PPi + AMP + DNA. EC 6.5.1.1; KEGG R00381; not balanced as written (MI:H:2/O:-2/P:-1|CI:1)
deoxyribonucleic joinase (rxn19634): ATP + (deoxynucleotides)(m) <=> PPi + AMP. EC 6.5.1.1; MetaCyc DNA-LIGASE-ATP-RXN; also called DNA joinase; DNA ligase; DNA ligase (ATP); DNA repair enzyme; not balanced as written (MI:C:-10/H:-13/O:-13/P:-3/R:-4|CI:2)
DNA repair enzyme (rxn27836): ATP + (deoxynucleotides)(m) <=> PPi + AMP. EC 6.5.1.1; MetaCyc DNA-LIGASE-ATP-RXN; also called DNA joinase; DNA ligase; DNA ligase (ATP); DNA-joining enzyme; not balanced as written (MI:C:-10/H:-13/O:-13/P:-3/R:-4|CI:2); obsolete duplicate of rxn19634
unnamed reaction (rxn44587): ATP + 3-Hydroxy-Terminated-DNAs + 5-Phospho-terminated-DNAs <=> PPi + AMP + DNA-N. EC 6.5.1.1; MetaCyc DNA-LIGASE-ATP-RXN
NADPYROPHOSPHAT-RXN (rxn05823): NAD => AMP + Nicotinamide ribonucleotide. EC 6.5.1.2; dG'0 -43.6 +/- 1.9 kcal/mol (dGPredictor); also called (Deoxyribonucleotide)n:(Deoxyribonucleotide)m ligase (AMP-forming,; NMN-forming); not balanced as written (MI:O:1|CI:-2)
(Deoxyribonucleotide)n:5'-phospho-(deoxyribonucleotide)m ligase (AMP-forming, NMN-forming) (rxn15043): NAD + DNA 5'-phosphate <=> AMP + Nicotinamide ribonucleotide + DNA. EC 6.5.1.2; KEGG R00382; not balanced as written (MI:H:1/O:-2/P:-1)
deoxyribonucleic joinase (rxn19635): NAD + DNA-N <=> AMP + Nicotinamide ribonucleotide. EC 6.5.1.2; MetaCyc DNA-LIGASE-NAD+-RXN; also called DNA joinase; DNA ligase; DNA ligase (NAD); DNA ligase (NAD+); not balanced as written (MI:C:-10/H:-14/O:-13/P:-3/R:-4|CI:1)
unnamed reaction (rxn42778): NAD + 3-Hydroxy-Terminated-DNAs + 5-Phospho-terminated-DNAs <=> AMP + H+ + Nicotinamide ribonucleotide + DNA-N. EC 6.5.1.2, 6.5.1.6; MetaCyc DNA-LIGASE-NAD+-RXN
polyribonucleotide ligase (cyclizing, AMP-forming) (rxn05841): ATP + RNA <=> PPi + AMP + RNA(circular). EC 6.5.1.3; KEGG R00436; also called (Ribonucleotide)n:(Ribonucleotide)m ligase(AMP-forming)
RNA ligase (rxn20790): ATP + Ribonucleotides <=> PPi + AMP. EC 6.5.1.3; MetaCyc RNA-LIGASE-ATP-RXN; also called RNA ligase (ATP); poly(ribonucleotide):poly(ribonucleotide) ligase (AMP-forming); polyribonucleotide ligase; polyribonucleotide synthase (ATP); not balanced as written (MI:C:-5/H:-7/O:-6/P:-1/R:-1|CI:1)
unnamed reaction (rxn41932): ATP + p-his-tRNAS + 3Prime-OH-Terminated-RNAs <=> PPi + AMP + RNA-Holder. EC 6.5.1.3; MetaCyc RNA-LIGASE-ATP-RXN
RNA-3'-phosphate:RNA ligase (cyclizing, AMP-forming) (rxn06634): ATP + RNA 3'-terminal-phosphate <=> PPi + AMP + RNA terminal-2',3'-cyclic-phosphate. EC 6.5.1.4; KEGG R04274
RNA-3'-phosphate:RNA ligase (cyclizing, AMP-forming) (rxn20789): ATP + 3-Prime-Phosphate-Terminated-RNAs <=> PPi + AMP + Cyclic-Phosphate-Terminated-RNAs. EC 6.5.1.4; MetaCyc RNA-3-PHOSPHATE-CYCLASE-RXN; also called RNA cyclase; RNA-3'-phosphate cyclase
RNA-3'-phosphate:RNA ligase (cyclizing, GMP-forming) (rxn40308): GTP + RNA 3'-terminal-phosphate <=> PPi + GMP + RNA terminal-2',3'-cyclic-phosphate. EC 6.5.1.5; KEGG R10537
unnamed reaction (rxn47140): GTP + 3-Prime-Phosphate-Terminated-RNAs <=> PPi + GMP + Cyclic-Phosphate-Terminated-RNAs. EC 6.5.1.5; MetaCyc RXN-14708
unnamed reaction (rxn42642): ADP + 3-Hydroxy-Terminated-DNAs + 5-Phospho-terminated-DNAs <=> Phosphate + AMP + DNA-N. EC 6.5.1.7; MetaCyc RXN-15712
unnamed reaction (rxn42616): H2O + GTP + 5Prime-OH-Terminated-RNAs + Cyclic-Phosphate-Terminated-RNAs <=> PPi + H+ + GMP + RNA-Holder. EC 6.5.1.8; MetaCyc RXN0-6566